Pathway: phospholipid metabolism
Organism: Drosophila melanogaster (Fruit fly)

Class: Lipid metabolism

Member: Lysophosphatidylcholine acyltransferase, gene LPCAT, UniProt Q0KHU5, EC 2.3.1.23
  a 1-acyl-sn-glycero-3-phosphocholine + an acyl-CoA = a 1,2-diacyl-sn-glycero-3-phosphocholine + CoA [RHEA:12937]
  Location: Endoplasmic reticulum membrane; Single-pass type II membrane protein. Golgi apparatus membrane; Single-pass type II membrane protein. Lipid droplet
  Function: Acetyltransferase which mediates the conversion of 1-acyl-sn-glycero-3-phosphocholine (LPC) into phosphatidylcholine (PC) (By similarity). Has a calcium-independent activity (By similarity). Displays a clear preference for saturated fatty acyl-CoAs, and 1-myristoyl or 1-palmitoyl LPC as acyl donors and acceptors, respectively (By similarity). Involved in the regulation of lipid droplet number and size (PubMed:25491198).
  Evidence for the pathway: by similarity
Member: Membrane-bound acylglycerophosphatidylinositol O-acyltransferase frj, gene frj, UniProt Q9VMD5, EC 2.3.1.-, 2.3.1.23, 2.3.1.n6, 2.3.1.n7
  a 1-acyl-sn-glycero-3-phospho-(1D-myo-inositol) + (5Z,8Z,11Z,14Z)-eicosatetraenoyl-CoA => a 1-acyl-2-(5Z,8Z,11Z,14Z-eicosatetraenoyl)-sn-glycero-3-phospho-(1D-myo-inositol) + CoA [RHEA:37015] PMID:19864461
  a 1-acyl-sn-glycero-3-phosphocholine + an acyl-CoA => a 1,2-diacyl-sn-glycero-3-phosphocholine + CoA [RHEA:12937] PMID:19864461
  (9Z)-hexadecenoyl-CoA + 1-hexadecanoyl-sn-glycero-3-phosphocholine => 1-hexadecanoyl-2-(9Z-hexadecenoyl)-sn-glycero-3-phosphocholine + CoA [RHEA:37207] PMID:19864461
  a 1-acyl-sn-glycero-3-phospho-L-serine + an acyl-CoA => a 1,2-diacyl-sn-glycero-3-phospho-L-serine + CoA [RHEA:33191] PMID:19864461
  1-(9Z-octadecenoyl)-sn-glycero-3-phospho-L-serine + (9Z)-hexadecenoyl-CoA => 1-(9Z-octadecenoyl)-2-(9Z-hexadecenoyl)-sn-glycero-3-phospho-L-serine + CoA [RHEA:37399] PMID:19864461
  a 1-acyl-sn-glycero-3-phosphoethanolamine + an acyl-CoA => a 1,2-diacyl-sn-glycero-3-phosphoethanolamine + CoA [RHEA:32995] PMID:19864461
  1-hexadecanoyl-sn-glycero-3-phosphoethanolamine + (9Z)-hexadecenoyl-CoA => 1-hexadecanoyl-2-(9Z)-hexadecenoyl-sn-glycero-3-phosphoethanolamine + CoA [RHEA:37419] PMID:19864461
  Location: Membrane; Multi-pass membrane protein
  Evidence for the pathway: experimental (PMID:19864461)
Member: Lysophospholipid acyltransferase 5, gene nes, UniProt Q9VVX5, EC 2.3.1.23, 2.3.1.n6
  a 1-acyl-sn-glycero-3-phospho-L-serine + an acyl-CoA => a 1,2-diacyl-sn-glycero-3-phospho-L-serine + CoA [RHEA:33191] PMID:19864461
  1-(9Z-octadecenoyl)-sn-glycero-3-phospho-L-serine + (9Z)-hexadecenoyl-CoA => 1-(9Z-octadecenoyl)-2-(9Z-hexadecenoyl)-sn-glycero-3-phospho-L-serine + CoA [RHEA:37399] PMID:19864461
  a 1-acyl-sn-glycero-3-phosphocholine + an acyl-CoA => a 1,2-diacyl-sn-glycero-3-phosphocholine + CoA [RHEA:12937] PMID:19864461
  1-hexadecanoyl-sn-glycero-3-phosphocholine + (9Z)-octadecenoyl-CoA => 1-hexadecanoyl-2-(9Z-octadecenoyl)-sn-glycero-3-phosphocholine + CoA [RHEA:35991] PMID:19864461
  (9Z,12Z)-octadecadienoyl-CoA + 1-hexadecanoyl-sn-glycero-3-phosphocholine => 1-hexadecanoyl-2-(9Z,12Z-octadecadienoyl)-sn-glycero-3-phosphocholine + CoA [RHEA:35995] PMID:19864461
  (5Z,8Z,11Z,14Z)-eicosatetraenoyl-CoA + 1-hexadecanoyl-sn-glycero-3-phosphocholine => 1-hexadecanoyl-2-(5Z,8Z,11Z,14Z-eicosatetraenoyl)-sn-glycero-3-phosphocholine + CoA [RHEA:35999] PMID:19864461
  (9Z)-hexadecenoyl-CoA + 1-hexadecanoyl-sn-glycero-3-phosphocholine => 1-hexadecanoyl-2-(9Z-hexadecenoyl)-sn-glycero-3-phosphocholine + CoA [RHEA:37207] PMID:19864461
  Location: Endoplasmic reticulum. Membrane; Multi-pass membrane protein
  Function: Acyltransferase that mediates the acylation of lysophospholipids to produce phospholipids (glycerophospholipids). Highest activity with lysophosphatidylcholine (1-acyl-sn-glycero-3-phosphocholine or LPC) producing phosphatidylcholine (1,2-diacyl-sn-glycero-3-phosphocholine or PC) (LPCAT activity), but also converts lysophosphatidylserine (1-acyl-2-hydroxy-sn-glycero-3-phospho-L-serine or LPS) to phosphatidylserine (1,2-diacyl-sn-glycero-3-phospho-L-serine or PS) (LPSAT activity). Has a preference for unsaturated fatty acids of at least 16 carbons such as oleoyl-CoA ((9Z)-octadecenoyl-CoA) and palmitoleoyl-CoA ((9Z)-hexadecenoyl-CoA). Glycerophospholipids are important structural and functional components of cellular membrane, acyl-chain remodeling regulates the molecular species distribution of glycerophospholipids which can affect membrane fluidity and curvature. Essential for fertility and viability together with Oysgedart (Oys). Required for germ cells to migrate into the mesoderm.
  Evidence for the pathway: experimental (PMID:19864461)
Member: Lysophospholipid acyltransferase 6, gene oys, UniProt Q6NN55, EC 2.3.1.-, 2.3.1.23, 2.3.1.n6, 2.3.1.n7
  a 1-acyl-sn-glycero-3-phospho-L-serine + an acyl-CoA => a 1,2-diacyl-sn-glycero-3-phospho-L-serine + CoA [RHEA:33191] PMID:19864461
  1-(9Z-octadecenoyl)-sn-glycero-3-phospho-L-serine + (9Z)-hexadecenoyl-CoA => 1-(9Z-octadecenoyl)-2-(9Z-hexadecenoyl)-sn-glycero-3-phospho-L-serine + CoA [RHEA:37399] PMID:19864461
  1-(9Z-octadecenoyl)-sn-glycero-3-phospho-L-serine + (9Z)-octadecenoyl-CoA => 1,2-di-(9Z)-octadecenoyl-sn-glycero-3-phospho-L-serine + CoA [RHEA:37407] PMID:19864461
  a 1-acyl-sn-glycero-3-phosphocholine + an acyl-CoA => a 1,2-diacyl-sn-glycero-3-phosphocholine + CoA [RHEA:12937] PMID:19864461
  1-hexadecanoyl-sn-glycero-3-phosphocholine + (9Z)-octadecenoyl-CoA => 1-hexadecanoyl-2-(9Z-octadecenoyl)-sn-glycero-3-phosphocholine + CoA [RHEA:35991] PMID:19864461
  (9Z)-hexadecenoyl-CoA + 1-hexadecanoyl-sn-glycero-3-phosphocholine => 1-hexadecanoyl-2-(9Z-hexadecenoyl)-sn-glycero-3-phosphocholine + CoA [RHEA:37207] PMID:19864461
  a 1-acyl-sn-glycero-3-phosphoethanolamine + an acyl-CoA => a 1,2-diacyl-sn-glycero-3-phosphoethanolamine + CoA [RHEA:32995] PMID:19864461
  1-hexadecanoyl-sn-glycero-3-phosphoethanolamine + (9Z)-octadecenoyl-CoA => 1-hexadecanoyl-2-(9Z-octadecenoyl)-sn-glycero-3-phosphoethanolamine + CoA [RHEA:36015] PMID:19864461
  1-hexadecanoyl-sn-glycero-3-phosphoethanolamine + (9Z,12Z)-octadecadienoyl-CoA => 1-hexadecanoyl-2-(9Z,12Z-octadecadienoyl)-sn-glycero-3-phosphoethanolamine + CoA [RHEA:36019] PMID:19864461
  1-hexadecanoyl-sn-glycero-3-phosphoethanolamine + (9Z)-hexadecenoyl-CoA => 1-hexadecanoyl-2-(9Z)-hexadecenoyl-sn-glycero-3-phosphoethanolamine + CoA [RHEA:37419] PMID:19864461
  1-(9Z-octadecenoyl)-sn-glycero-3-phospho-(1'-sn-glycerol) + (9Z)-octadecenoyl-CoA => 1,2-di-(9Z-octadecenoyl)-sn-glycero-3-phospho-(1'-sn-glycerol) + CoA [RHEA:37651] PMID:19864461
  Location: Endoplasmic reticulum. Membrane; Multi-pass membrane protein
  Function: Acyltransferase with broad-specificity, that mediates the acylation of lysophospholipids to produce phospholipids (glycerophospholipids). Converts lysophosphatidylserine (1-acyl-2-hydroxy-sn-glycero-3-phospho-L-serine or LPS) to phosphatidylserine (1,2-diacyl-sn-glycero-3-phospho-L-serine or PS) (LPSAT activity), lysophosphatidylcholine (1-acyl-sn-glycero-3-phosphocholine or LPC) to phosphatidylcholine (1,2-diacyl-sn-glycero-3-phosphocholine or PC) (LPCAT activity), also lysophosphatidylethanolamine (1-acyl-sn-glycero-3-phosphochethanolamine or LPE) to phosphatidylchethanolamine (LPEAT activity) and lysophosphatidylglycerol (1-acyl-2-hydroxy-sn-glycero-3-phospho-(1'-sn-glycerol) or LPG) to phosphatidylglycerol (1,2-diacyl-sn-glycero-3-phospho-(1'-sn-glycerol) or PG) (LPGAT activity). Has a preference for unsaturated fatty acids of at least 16 carbons such as oleoyl-CoA ((9Z)-octadecenoyl-CoA) and palmitoleoyl-CoA ((9Z)-hexadecenoyl-CoA). Glycerophospholipids are important structural and functional components of cellular membrane, acyl-chain remodeling regulates the molecular species distribution of glycerophospholipids which can affect membrane fluidity and curvature. Essential for fertility and viability together with Nessy protein (Nes).
  Evidence for the pathway: experimental (PMID:19864461)
